Hernandulcin
KEGG compound C09681

## Properties
  Formula: C15H24O2
  Exact mass: 236.1776
  Mol weight: 236.35

## Classification
  Phytochemical compounds > Terpenoids > Sesquiterpenoids (C15) > Others

## Cross-references
  CAS: 95602-94-1
  PubChem: 11871
  ChEBI: 5678
  KNApSAcK: C00003144
  NIKKAJI: J444.991F
